A biochemical reaction

## Equation
AMP + H2O <=> Adenosine + Orthophosphate

## Compounds
H2O (C00001, H2O)
Orthophosphate (C00009, H3PO4)
AMP (C00020, C10H14N5O7P)
Adenosine (C00212, C10H13N5O4)

## Substrate-product pairs
AMP / Adenosine (RC00017)

## Pathways
Purine metabolism (map00230)
Metabolic pathways (map01100)
Nucleotide metabolism (map01232)

## Modules
Adenine ribonucleotide degradation, AMP => Urate (M00958)

The reaction described above: adenosine 5'-monophosphate phosphohydrolase
KEGG reaction R00183

## Enzymes
5'-nucleotidase (EC 3.1.3.5)

## Orthologs
5'-nucleotidase (K01081): human NT5C1B-RDH14, NT5C3B, NT5C2, NT5DC4, NT5C, NT5E, NT5C3A, NT5M, NT5C1A, NT5C1B
5'-nucleotidase (nagD, K02566): E. coli umpH
5'/3'-nucleotidase (surE, K03787): Arabidopsis AT1G72880, AT4G14930; E. coli umpG
2',3'-cyclic-nucleotide 2'-phosphodiesterase / 3'-nucleotidase / 5'-nucleotidase (yfkN, K08693)
5'-nucleotidase / UDP-sugar diphosphatase (ushA, K11751): E. coli ushA
5'-nucleotidase (NT5E, CD73, K19970): human NT5E

## Cross-references
RHEA: 29378
